Pxa1p/Pxa2p complex
Organism: Saccharomyces cerevisiae S288C
Source: CYC2008 curated catalogue

Subunits:
PXA1
PXA2

Method: Affinity Capture-Western
References: PMID 8876235